A human gene variant entry

Variations:
- mutations; OmimVar: 133171

Networks:
- JAK-STAT signaling (nt06518)
- Efferocytosis (nt06535)

Diseases:
- Congenital polycythemia (H00236)

This variant is EPOR mutation.
KEGG variant 2057v1, Homo sapiens
Type: Gain of function
Gene: EPOR  erythropoietin receptor precursor

References:
- Kralovics R et al. Two new EPO receptor mutations: truncated EPO receptors are most frequently associated with primary familial and congenital polycythemias. Blood 90:2057-61 (1997) PMID:9292543
